INM2 (SGD:S000002695)
GO-CAM causal activity model. Organism: Saccharomyces cerevisiae S288C.

Annotated activities:
- INM2 has inositol monophosphate 1-phosphatase activity [genetic interaction: PMID 12593845]
- INM2 acts in inositol phosphate catabolic process [genetic interaction: PMID 12593845]